Reaction: 2 Guaiacol + Ethyl hydroperoxide <-> H2O + Ethanol + 3,3'-Dimethoxydipheno-4,4'-quinone (SABIO-RK)

Ovis aries: prostaglandin-endoperoxide synthase (EC 1.14.99.1).
  - Ethyl hydroperoxide + Guaiacol => 3,3'-Dimethoxydipheno-4,4'-quinone + Ethanol + H2O; rate law Michaelis-Menten; recombinant; pH 8, 4 °C; concentration(Ethyl hydroperoxide) 0 to 0.0002 M, concentration(unknown compound) 3.8e-08 M, Km(Ethyl hydroperoxide) 0.00058 ± 0.00012 M, kcat/Km(Ethyl hydroperoxide) 2.3e+05 M^-1 s^-1, kcat 130 ± 14 s^-1, concentration(Guaiacol) 0.0045 M